MNXR152934: succinyl-CoA:enzyme N6-(dihydrolipoyl)lysine S-succinyltransferase

Reaction: succinyl-CoA (MNXM1104774) + (R)-dihydrolipoamide (MNXM1277) = CoA (MNXM727276) + S-succinyl-dihydrolipoamide (MNXM735017)
Mass and charge balanced.
Compounds:
- succinyl-CoA (MNXM1104774; chebi:57292), C25H35N7O19P3S, charge -5, SMILES CC(C)(COP(=O)([O-])OP(=O)([O-])OC[C@H]1O[C@@H](N2C=NC3=C2N=CN=C3N)[C@H](O)[C@@H]1OP(=O)([O-])[O-])[C@@H](O)C(=O)NCCC(=O)NCCSC(=O)CCC(=O)[O-]
- (R)-dihydrolipoamide (MNXM1277; chebi:43711), C8H17NOS2, charge 0, SMILES NC(=O)CCCC[C@@H](S)CCS
- CoA (MNXM727276; chebi:57287), C21H32N7O16P3S, charge -4, SMILES CC(C)(COP(=O)([O-])OP(=O)([O-])OC[C@H]1O[C@@H](N2C=NC3=C2N=CN=C3N)[C@H](O)[C@@H]1OP(=O)([O-])[O-])[C@@H](O)C(=O)NCCC(=O)NCCS
- S-succinyl-dihydrolipoamide (MNXM735017; metacycM:CPD0-341), C12H20NO4S2, charge -1, SMILES NC(=O)CCCC[C@@H](CCS)SC(=O)CCC(=O)[O-]
EC numbers: 2.3.1.61 (dihydrolipoyllysine-residue succinyltransferase)

The same reaction in each source database:
- ModelSEED rxn01872 (succinyl-CoA:enzyme N6-(dihydrolipoyl)lysine S-succinyltransferase; R02570; oxoglutarate dehydrogenase (dihydrolipoamide S-succinyltransferase); oxoglutarate dehydrogenase (dihydrolipoamide S-succinyltransferase) reversible): Succinyl-CoA + Dihydrolipoamide = CoA + S-Succinyldihydrolipoamide
- ModelSEED rxn30301 (succinyl-CoA:enzyme N6-(dihydrolipoyl)lysine S-succinyltransferase; AKGDb; oxoglutarate dehydrogenase (dihydrolipoamide S-succinyltransferase); oxoglutarate dehydrogenase (dihydrolipoamide S-succinyltransferase) reversible): Succinyl-CoA + Dihydrolipoamide = CoA + S-Succinyldihydrolipoamide
- ModelSEED rxn30341 (oxoglutarate dehydrogenase (dihydrolipoamide S-succinyltransferase); AKGDbm; oxoglutarate dehydrogenase (dihydrolipoamide S-succinyltransferase) reversible; succinyl-CoA:enzyme N6-(dihydrolipoyl)lysine S-succinyltransferase): CoA + S-Succinyldihydrolipoamide = Succinyl-CoA + Dihydrolipoamide
